Pathway figure: Pigmentation Pathway Evolution after Whole-Genome Duplication in                 Fish
Paper: Pigmentation Pathway Evolution after Whole-Genome Duplication in                 Fish. Ingo Braasch, et al. Genome Biol Evol. 2009;1:479-493. PMC2839281, F4
Text mining of the figure suggests these Homo sapiens genes: EDN3, ASIP, KIT, MITF, PAX3, SOX10, LEF1, DCT, TYRP1

Caption: Impact of the FSGD on the melanocyte/-phore signaling network. Many components have been identified by pigmentation mutants in both, mammals and teleosts. Diverse external signals are integrated on the promoter of the Mitf transcription factor gene, the master regulator of melanophore development (; ). Mitf regulates the expression of melanogenic enzymes, which catalyze the biosynthesis of melanin from tyrosine in melanosomes. The αMSH peptide is encoded by the Pomc gene. Lef1 is a downstream target of the Wnt signaling pathway. Red indicates duplications as result of the FSGD present in all five teleost genomes analyzed and gray indicates singleton genes. Molecules with divided red/gray shading indicate genes retained in duplicate in some teleost lineages but singleton in others (see ). Most of the key regulators of the melanophore signaling network have been retained in two copies in teleosts. The signaling network is adapted from , , and .
